A compound

## Properties
- Formula: C3H8O
- Exact mass: 60.0575
- Mol weight: 60.10

## Reactions
- this compound + NAD+ <=> Propanal + NADH + H+ (R02377, EC 1.1.1.202)
- trans-Cinnamoyl beta-D-glucoside + this compound <=> Propyl cinnamate + D-Glucose (R05061, EC 2.3.1.152)

## Pathways
- Propanoate metabolism (map00640)
- Metabolic pathways (map01100)

## Classification
- Lipids > FA  Fatty acyls > FA05 Fatty alcohols
- Anatomical Therapeutic Chemical (ATC) classification > D DERMATOLOGICALS > D08 ANTISEPTICS AND DISINFECTANTS > D08A ANTISEPTICS AND DISINFECTANTS > D08AX Other antiseptics and disinfectants > D08AX03 this compound

The compound described above: Propane-1-ol
KEGG compound C05979
Also called: Propanol; 1-Propanol; Propan-1-ol; Propyl alcohol; 1-Hydroxypropane; Ethylcarbinol; n-Propanol; n-Propyl alcohol; Optal; Osmosol extra; UN 1274

## Comment
- ATC code: D08AX03

## Cross-references
- CAS: 71-23-8
- PubChem: 8258
- LIPIDMAPS: LMFA05000101
- PDB-CCD: POL[PDBj]
- NIKKAJI: J1.422B
